Tmem91 (MGI:MGI:2443589)
Organism: Mus musculus
Type: Gene Ontology causal activity model

Annotated activities:
- Tmem91 has no recorded molecular function [no data found: GO_REF:0000015]
- Tmem91 acts causally upstream of or within hematopoietic progenitor cell differentiation [mutant phenotype: PMID 24029230]